S1PR3 (sphingosine-1-phosphate receptor 3)
Signalling relations curated in SPIKE. Organism: Homo sapiens.

Member of: Rhodopsin-alpha (family)
Upstream: S1P activates (+) S1PR3 by physical interaction [Kim 2011, PMID 21652634]